Organisms with evidence: Fagopyrum esculentum
Source: PlantCyc 17.0

Steps:
1. UDP-α-D-galactose + 1D-chiro-inositol => H+ + fagopyritol A1 + UDP (EC 2.4.1)
   enzyme: fagopyritol synthase [Fagopyrum esculentum], encoded by GolS-2; activated by Mn2+. Note: A gene encoding for a protein with fagopyritol synthase activity was isolated from a cDNA library of buckwheat developing seeds harvested 20­25 days after pollination. The cloning of the gene was based on sequence similarities to galactinol synthases. Unlike the gene product of the other fagopyritol synthase gene isolated through this procedure (GolS-1), the enzyme was shown to catalyze the formation of both fagopyritol B1 and fagopyritol A1 in the presence of UDP-α-D-galactose (galactosyl donor) and 1D-chiro-inositol (galactosyl acceptor). The enzyme was also shown to be able to catalyze the formation of galactinol when myo-inositol was used as galactosyl acceptor. The enzyme requires 5 mM MnCl2 for optimum activity and was inactive in its absence. 1D-chiro-inositol and scyllo-inositol were also able to act as galactosyl acceptors although the nature of the product form was not assessed (only one was formed). No activity was detected in the presence of O-methylinositols as galactosyl acceptors and UDP-galactose as galactosyl donor. Moreover, the enzyme did not form stachyose or any higher order fagopyritols (A2, B2 etc).
2. fagopyritol A1 + a D-galactoside => fagopyritol A2
   no enzyme is linked to this step in the database
3. fagopyritol A2 + a D-galactoside => fagopyritol A3
   no enzyme is linked to this step in the database

Genes (1): GolS-2

Pathway name: A series fagopyritols biosynthesis

Identifier: PWY-5380
Pathway class: Cyclitol Degradation; Sugar Derivative Biosynthesis
Linked pathways: 1D-chiro-inositol -> B series fagopyritols biosynthesis
Expected taxonomic range: Caryophyllales
References: PMID 11284502, 11093720

Summary:
General Information: Fagopyritols are galactosyl cyclitols found primarily in seeds of buckwheat (Fagopyrum esculentum). Whereas maturing embryos of many plant seeds accumulate raffinose, stachyose and verbascose (in addition to sucrose) as the predominant soluble sugars, maturing embryos of buckwheat seeds accumulate fagopyritols. These compounds are grouped into two main series: A and B, which differ from the positioning of the O-α-D-galactopyranosyl linkage to 1D-chiro-inositol [(1->3) for A series, (1->2) for B series]. The first fagopyritol of the A series is termed fagopyritol A1. The subsequent di- and tri-galactopyranosyl-fagopyritols (A2 and A3) result from the addition of galactosyl units linked in (1->6)-O-α-D-galactopyranosyl to fagopyritol A1. Fagopyritols of the A series have only been detected so far in the seeds of bluckwheat [PMID 11284502] whereas fagopyritols of the B series have been detected in several other species (mostly fagopyritol B1). Fagopyritols have attracted attention as they are structurally similar to a galactosamine derivative of D-chiro-inositol, a putative insulin mediator, and may be useful in the treatment of non-insulin-dependent diabetes mellitus and polycystic ovary syndrome (for references, see the introduction of [PMID 11093720]). Key Notes on the enzymes: Crude extracts from immature embryos harvested 20 days after pollination or from buckwheat bran prepared from mature dry seeds did not show any fagopyritol synthase activity using galactinol as galactosyl donor. The same experiments was successful in producing fagopyritol B1 using UDP-galactose instead of galactinol, suggesting that fagopyritol synthases might be homologous to galactinol synthases (GolS). Using conserved oligonucleotide sequences of GolS, two fagopyritol synthases genes (GolS-1 and GolS-2) were identified from cDNA libraries of buckwheat developing seeds harvested 20­25 days after pollination. The enzymes catalyze the formation of fagopyritol A1 and B1 but not the subsequent compounds in the series. To date no enzyme has been identified that can catalyze the formation of fagopyritols A2, B2, A3 or B3.
